UDP-N-acetylglucosamine hydro-lyase (inverting; UDP-2-acetamido-2,6-dideoxy-beta-L-arabino-hexos-4-ulose-forming)
KEGG reaction R09697

Equation:
UDP-N-acetyl-alpha-D-glucosamine <=> UDP-2-acetamido-2,6-dideoxy-beta-L-arabino-hexos-4-ulose + H2O

Compounds:
- H2O (C00001, H2O)
- UDP-N-acetyl-alpha-D-glucosamine (C00043, C17H27N3O17P2)
- UDP-2-acetamido-2,6-dideoxy-beta-L-arabino-hexos-4-ulose (C19823, C17H25N3O16P2)

Substrate-product pairs:
- UDP-N-acetyl-alpha-D-glucosamine / UDP-2-acetamido-2,6-dideoxy-beta-L-arabino-hexos-4-ulose (RC02609)

Pathways:
- Biosynthesis of various nucleotide sugars (map00541)
- Metabolic pathways (map01100)
- Biosynthesis of nucleotide sugars (map01250)

Modules:
- UDP-L-FucNAc biosynthesis, UDP-GlcNAc => UDP-L-FucNAc (M00923)
- CMP-Pse5Ac7Ac biosynthesis, UDP-GlcNAc => CMP-Pse5Ac7Ac (M01007)
- CMP-8eLeg5Ac7Ac biosynthesis, UDP-GlcNAc => CMP-8eLeg5Ac7Ac (M01008)

Enzymes:
- UDP-N-acetylglucosamine 4,6-dehydratase (configuration-inverting) (EC 4.2.1.115)

Orthologs:
- UDP-N-acetylglucosamine 4,6-dehydratase (pseB, fnlA, K15894)
- UDP-N-acetylglucosamine 4,6-dehydratase (elg1, pglF, K24336)

Cross-references:
- RHEA: 26114
